The involvement of HSPs and class Ib molecules in immune surveillance and anti-tumor responses
Xenopus, a unique comparative model to explore the role of certain heat shock proteins and non-classical MHC class Ib gene products in immune surveillance. Jacques Robert, et al. Immunol Res. ;45(2-3):114-122. PMC5124901, F2

Model of the involvement of HSPs and class Ib molecules in immune surveillance and anti-tumor responses. A During the priming phase (adapted from []), HSP-peptide complexes released in the extracellular compartment from infected or stressed cells (e.g., apoptosis, cell lysis) are internalized by APCs through receptor-mediated endocytosis (e.g., CD91). (1) Antigenic peptides channeled into the class Ia presentation pathway specifically activate CD8 T cells. (2) HSPs internalized by the same receptors or interacting with other receptors (e.g., Toll-like receptors) stimulate production of inflammatory cytokines and chemokines and up-regulate co-stimulatory molecules. (3) HSPs are proposed to also stimulate class Ib-mediated response by a yet unknown mechanism that is likely to be Ag-specific, and involve a CD8 T cell subset. B During the effector phase, tumor targets that have down-regulated surface class Ia molecules to escape recognition and lysis by conventional CTL, can still be killed by NK cells unless they express surface class Ib molecule that can bind inhibitory NK receptors. We propose that HSPs generate CCU-CTL effectors that can recognize and kill tumors expressing these class Ib molecules
